Organism: Toxoplasma gondii ME49
Source: Library of Apicomplexan Metabolic Pathways (LAMP)

Enzymes:
- Aldehyde reductase; EC Number: 1.1.1.21; Gene id: TGME49_208040
- Aldehyde reductase; EC Number: 1.1.1.21; Gene id: TGME49_270100
- Phosphorylase; EC Number: 2.4.1.1; Gene id: TGME49_310670; Protein localisation: Cytosol; Localisation data source: Previous publication
- Starch (amylopectin/floridean starch) synthase; EC Number: 2.4.1.11; Gene id: TGME49_222800; Protein localisation: Nucleus; Localisation data source: Previous publication
- Bifunctional trehalose-6-phosphate synthase/trehalose phosphatase; EC Number: 2.4.1.15; 3.1.3.12; Gene id: TGME49_297720; Protein localisation: Nucleus; Localisation data source: Previous publication
- 1,4-alpha-glucan branching enzyme; EC Number: 2.4.1.18; Gene id: TGME49_209960; Protein localisation: Nucleus; Localisation data source: Previous publication
- 1,4-alpha-glucan branching enzyme; EC Number: 2.4.1.18; Gene id: TGME49_246690
- 1,4-alpha-glucan branching enzyme; EC Number: 2.4.1.18; Gene id: TGME49_316520; Protein localisation: Cytosol; Localisation data source: Previous publication
- Bifunctional 4-alpha-glucanotransferase/amylo-alpha-1,6-glucosidase; EC Number: 2.4.1.25; 3.2.1.33; Gene id: TGME49_226910; Protein localisation: Cytosol; Localisation data source: Previous publication
- 4-alpha-glucanotransferase; EC Number: 2.4.1.25; Gene id: TGME49_271210
- 1,3-beta-glucan synthase; EC Number: 2.4.1.34; Gene id: TGME49_278110
- Hexokinase; EC Number: 2.7.1.1; Gene id: TGME49_265450; Protein localisation: Cytosol; Localisation data source: Apiloc; Previous publication
- Galactokinase; EC Number: 2.7.1.6; Gene id: TGME49_229780
- UTP-glucose-1-phosphate uridylyltransferase; EC Number: 2.7.7.9; Gene id: TGME49_218200
- UTP-glucose-1-phosphate uridylyltransferase; EC Number: 2.7.7.9; Gene id: TGME49_264780
- alpha-amylase; EC Number: 3.2.1.1; Gene id: TGME49_283490
- alpha-galactosidase; EC Number: 3.2.1.22; Gene id: TGME49_309930; Protein localisation: Plasma membrane; Localisation data source: Previous publication
- beta-galactosidase; EC Number: 3.2.1.23; Gene id: TGME49_320588
- Glucan endo-1,3-beta-D-glucosidase; EC Number: 3.2.1.39; Gene id: TGME49_270850
- UDP-glucose 4-epimerase; EC Number: 5.1.3.2; Gene id: TGME49_225880; Protein localisation: Mitochondrion; Localisation data source: Previous publication
- Glucose-6-phosphate isomerase; EC Number: 5.3.1.9; Gene id: TGME49_283780; Protein localisation: Cytosol; Localisation data source: Apiloc; Previous publication
- Phosphoglucomutase; EC Number: 5.4.2.2; Gene id: TGME49_285980; Protein localisation: Cytosol; Apical; Localisation data source: Apiloc; Previous publication
- Phosphoglucomutase; EC Number: 5.4.2.2; Gene id: TGME49_318580; Protein localisation: Cytosol; Mitochondrion; Localisation data source: Apiloc; Previous publication

The pathway described above is: Starch and galactose metabolism

The pathway of starch and galactose metabolism is a metabolic capability which is absent in Plasmodium falciparum and present in Coccidia. This pathway is constructed with KEGG reference pathways of starch and sucrose metabolism and galactose metabolism as templates. Both KEGG pathways were combined as only small parts of both reference pathways are present in Toxoplasma gondii and there are few enzymes which are common to both pathways.
T. gondii can also store energy in the form of polysaccharides. Unlike Plasmodium, Coccidian species such as Toxoplasma and Eimeria can store carbohydrates in polysaccharide granules. This can be due to the differences in life cycle stages when compared to other apicomplexans. The bradyzoite and sporozoite forms of Coccidians T. gondii and Eimeria tenella store carbohydrates in the form of ‘floridean starch’, a variant of amylopectin which has only been found in red algae previously. It has also been shown that T. gondii and E. tenella prefers UDP-glucose than ADP-glucose as substrate [1, 2]. It has also been shown that the transcription of the Toxoplasma genes encoding the enzymes involved in floridean starch/amylopectin metabolism are stage dependent. The enzymes catalysing catabolic functions such as alpha-glucan phosphorylase, alpha-glucosidase and alpha-amylase are preferentially expressed at the bradyzoite stage and the anabolic enzymes involved in biosynthesis of floridean starch such as starch (amylopectin) synthase and 1,4-alpha-glucan branching enzyme are preferentially expressed in tachyzoites [1]. The gene for bifunctional trehalose phosphate synthase/trehalose phosphatase enzyme was predicted on all Coccidian species and its expression was experimentally confirmed in Cryptosporidium parvum oocysts. It is also suggested as a novel drug target as it is absent in animals [3]. Analysis of the Toxoplasma genome also shows that it can synthesise galactose from UDP-glucose via the action of UDP-glucose 4-epimerase (5.1.3.2) and beta-galactosidase (3.2.1.23).

Sources and fates of metabolites:
- substrate alpha-D-Glucose-6P, from Glycolysis
- product alpha-D-Glucose, used in Glycolysis
- substrate alpha-D-Glucose-1P, from Glycolysis
- product beta-D-Fructose, used in Mannose and fructose metabolism
- substrate beta-D-Fructose-6P, from Glycolysis
- product Trehalose, used in ?
- substrate Maltose, from Host?
- product Dextrin, used in ?
